1,2-bis(2,4,6-tribromophenoxy)ethane
Rattus norvegicus, Comparative Toxicogenomics Database, MeSH C081014

Effects on cell and tissue processes:
- 1,2-bis(2,4,6-tribromophenoxy)ethane affects cellular metabolic process, in Serum (PMID 38969211)
- [1,2-bis(2,4,6-tribromophenoxy)ethane affects cellular metabolic process] which results in decreased abundance of 2,8-dihydroxyquinoline, in Serum (PMID 38969211)
- [1,2-bis(2,4,6-tribromophenoxy)ethane affects cellular metabolic process] which results in decreased abundance of allantoic acid, in Serum (PMID 38969211)
- [1,2-bis(2,4,6-tribromophenoxy)ethane affects cellular metabolic process] which results in decreased abundance of Myristic Acid, in Serum (PMID 38969211)
- [1,2-bis(2,4,6-tribromophenoxy)ethane affects cellular metabolic process] which results in decreased abundance of octadecane-1,18-dioic acid, in Serum (PMID 38969211)
- [1,2-bis(2,4,6-tribromophenoxy)ethane affects cellular metabolic process] which results in increased abundance of 2,6-xylidine, in Serum (PMID 38969211)
- [1,2-bis(2,4,6-tribromophenoxy)ethane affects cellular metabolic process] which results in increased abundance of 2-hydroxypentanoic acid, in Serum (PMID 38969211)
- [1,2-bis(2,4,6-tribromophenoxy)ethane affects cellular metabolic process] which results in increased abundance of benzoxazolone, in Serum (PMID 38969211)
- [1,2-bis(2,4,6-tribromophenoxy)ethane affects cellular metabolic process] which results in increased abundance of butyrylcarnitine, in Serum (PMID 38969211)
- [1,2-bis(2,4,6-tribromophenoxy)ethane affects cellular metabolic process] which results in increased abundance of Creatinine, in Serum (PMID 38969211)
- [1,2-bis(2,4,6-tribromophenoxy)ethane affects cellular metabolic process] which results in increased abundance of Glycerylphosphorylcholine, in Serum (PMID 38969211)
- [1,2-bis(2,4,6-tribromophenoxy)ethane affects cellular metabolic process] which results in increased abundance of Mesalamine, in Serum (PMID 38969211)
- [1,2-bis(2,4,6-tribromophenoxy)ethane affects cellular metabolic process] which results in increased abundance of N,N-dimethylaniline, in Serum (PMID 38969211)
- [1,2-bis(2,4,6-tribromophenoxy)ethane affects cellular metabolic process] which results in increased abundance of phthalic anhydride, in Serum (PMID 38969211)
- [1,2-bis(2,4,6-tribromophenoxy)ethane affects cellular metabolic process] which results in increased abundance of piperidine, in Serum (PMID 38969211)
- [1,2-bis(2,4,6-tribromophenoxy)ethane affects cellular metabolic process] which results in increased abundance of Pyridoxal, in Serum (PMID 38969211)
- [1,2-bis(2,4,6-tribromophenoxy)ethane affects cellular metabolic process] which results in increased abundance of Pyridoxic Acid, in Serum (PMID 38969211)
- [1,2-bis(2,4,6-tribromophenoxy)ethane affects cellular metabolic process] which results in increased abundance of tetraglyme, in Serum (PMID 38969211)
- 1,2-bis(2,4,6-tribromophenoxy)ethane affects lipid metabolic process, in Serum (PMID 38969211)
- [1,2-bis(2,4,6-tribromophenoxy)ethane affects lipid metabolic process] which affects the abundance of acylcarnitine, in Serum (PMID 38969211)
- [1,2-bis(2,4,6-tribromophenoxy)ethane affects lipid metabolic process] which affects the abundance of Ceramides, in Serum (PMID 38969211)
- [1,2-bis(2,4,6-tribromophenoxy)ethane affects lipid metabolic process] which affects the abundance of digalactosyldiacylglycerol, in Serum (PMID 38969211)
- [1,2-bis(2,4,6-tribromophenoxy)ethane affects lipid metabolic process] which affects the abundance of Diglycerides, in Serum (PMID 38969211)
- [1,2-bis(2,4,6-tribromophenoxy)ethane affects lipid metabolic process] which affects the abundance of Fatty Acids, Nonesterified, in Serum (PMID 38969211)
- [1,2-bis(2,4,6-tribromophenoxy)ethane affects lipid metabolic process] which affects the abundance of Lysophosphatidylcholines, in Serum (PMID 38969211)
- [1,2-bis(2,4,6-tribromophenoxy)ethane affects lipid metabolic process] which affects the abundance of lysophosphatidylethanolamine, in Serum (PMID 38969211)
- [1,2-bis(2,4,6-tribromophenoxy)ethane affects lipid metabolic process] which affects the abundance of lysophosphatidylinositol, in Serum (PMID 38969211)
- [1,2-bis(2,4,6-tribromophenoxy)ethane affects lipid metabolic process] which affects the abundance of N-acylethanolamines, in Serum (PMID 38969211)
- [1,2-bis(2,4,6-tribromophenoxy)ethane affects lipid metabolic process] which affects the abundance of Phosphatidylcholines, in Serum (PMID 38969211)
- [1,2-bis(2,4,6-tribromophenoxy)ethane affects lipid metabolic process] which affects the abundance of Phosphatidylglycerols, in Serum (PMID 38969211)
- [1,2-bis(2,4,6-tribromophenoxy)ethane affects lipid metabolic process] which affects the abundance of Phosphatidylinositols, in Serum (PMID 38969211)
- [1,2-bis(2,4,6-tribromophenoxy)ethane affects lipid metabolic process] which affects the abundance of Sphingomyelins, in Serum (PMID 38969211)
- [1,2-bis(2,4,6-tribromophenoxy)ethane affects lipid metabolic process] which affects the abundance of Triglycerides, in Serum (PMID 38969211)
